Over-expression of PD-L1 in cancer cells
Key event 2323, AOP-Wiki

Level of organisation: Molecular
Cell type: macrophage
Component: process Abnormality of cellular immune system (HP:0010987), object B7-related protein (PR:000001290), action increased
Upstream events: Activation, AhR
Downstream events: Increased of Treg/Th17 cell ratio
Taxa (evidence): human (high), mouse (high)
Life stages: During development and at adulthood (high)
Sex: Mixed (high)

Part of:
- AhR activation leading to cancer progression via immunosuppression (AOP 578, as key event)

How it works:
PD-L1 (Programmed Death-Ligand 1, or B7-H1/CD274) is known to be a promising therapeutic target in the development of anti-tumor treatments. This ligand can be expressed in several forms: cytoplasmic, membrane-bound, soluble, or in extracellular vesicles. Based on current knowledge, the membrane form is the most well-documented, particularly for inhibiting T cell activity (Lin et al., 2024). Its physiological role is to bind to PD1 (or CD279), its receptor on immune cells, giving it an essential immunosuppressive role (Butte et al., 2007). This is why this ligand is well studied for treatment related to immunosuppressive disease (Tomlins et al., 2023).
PD-L1 is a membrane protein belonging to the immunoglobulin family (IgSF). It has two main domains: an N-terminal variable immunoglobulin (IgV) domain and a C-terminal constant immunoglobulin (IgC) domain (Lin et al., 2008) (Jiang et al., 2019). It is the IgV domain that allows interaction with the PD-1 receptor, which is mainly expressed on T lymphocytes but also present in slightly lower levels on B lymphocytes.
In the context of cancer, tumor cells overexpress this ligand, which contributes to immune escape and the establishment of the Tumor MicroEnvironment (TME) (Riella et al., 2012).

How it is measured or detected:
Multiple validated and widely used methods exist to measure PD-L1 expression on cancer cells :
1. Immunohistochemistry (IHC). This is the most clinically validated and standardized method. Several antibody clones such as 22C3, 28-8, SP142, and SP263, have been approved as companion or complementary diagnostics for anti-PD-L1 immunotherapies and are used routinely on formalin-fixed paraffin-embedded tumour sections (Martinez-Morilla et al., 2021). Expression is quantified as the Tumour Proportion Score (TPS), the percentage of viable tumour cells showing membranous staining, or as the Combined Positive Score (CPS), which also incorporates PD-L1-positive immune cells (Noordhof et al., 2023).
2. Flow cytometry. Used on dissociated tumour tissue or cultured cancer cell lines to quantify cell-surface PD-L1 via fluorochrome-conjugated antibodies; allows co-staining with other markers to characterise the PD-L1⁺ cell subpopulation (Chen et al., 2021) 34211855.
3. Quantitative RT-PCR / RNA sequencing. Used to measure CD274 (PD-L1 gene) mRNA transcript levels; mRNA levels correlate moderately-to-strongly with IHC protein scores (Noordhof et al., 2023).
4. Western blot. Used in cell-line-based mechanistic studies to confirm total cellular PD-L1 protein levels, often alongside pathway-specific inhibitors/activators (e.g., STAT1/STAT3 inhibition) (Alsaab et al., 2019).
5. ELISA (for soluble PD-L1, sPD-L1). Used to measure a shed/secreted form of PD-L1 in serum or culture supernatant as a surrogate, non-invasive biomarker, complementary to tissue-based assays.

Taxonomic applicability:
PD-L1 overexpression relative to normal tissue has been independently documented in non-small cell lung cancer, melanoma, breast cancer, ovarian cancer, colorectal cancer, hepatocellular carcinoma, prostate cancer, gastric cancer and renal cell carcinoma (Dermani et al., 2019, Kammerer-Jacquet et al., 2019, Payandeh et al., 2020, Matuschewski et al., 2025, Santoni et al., 2020).
The magnitude of overexpression and its clinical or functional threshold varies by tumour type.

References:
Alsaab, Hashem O., Samaresh Sau, Rami Alzhrani, et al. 2017. « PD-1 and PD-L1 Checkpoint Signaling Inhibition for Cancer Immunotherapy: Mechanism, Combinations, and Clinical Outcome ». Frontiers in Pharmacology 8: 561. https://doi.org/10.3389/fphar.2017.00561.
Butte, Manish J., Mary E. Keir, Theresa B. Phamduy, Arlene H. Sharpe, et Gordon J. Freeman. 2007. « Programmed Death-1 Ligand 1 Interacts Specifically with the B7-1 Costimulatory Molecule to Inhibit T Cell Responses ». Immunity 27 (1): 111‑22. https://doi.org/10.1016/j.immuni.2007.05.016.
Chen, Zihang, Xueqin Deng, Yunxia Ye, Wenyan Zhang, Weiping Liu, et Sha Zhao. 2021. « Flow Cytometry-Assessed PD1/PDL1 Status in Tumor-Infiltrating Lymphocytes: A Link With the Prognosis of Diffuse Large B-Cell Lymphoma ». Frontiers in Oncology 11 (juin): 687911. https://doi.org/10.3389/fonc.2021.687911.
Dermani, Fatemeh K., Pouria Samadi, Golebagh Rahmani, Alisa K. Kohlan, et Rezvan Najafi. 2019. « PD-1/PD-L1 Immune Checkpoint: Potential Target for Cancer Therapy ». Journal of Cellular Physiology 234 (2): 1313‑25. https://doi.org/10.1002/jcp.27172.
Jiang, Yongshuai, Ming Chen, Hong Nie, et Yuanyang Yuan. 2019. « PD-1 and PD-L1 in cancer immunotherapy: clinical implications and future considerations ». Human Vaccines & Immunotherapeutics 15 (5): 1111‑22. https://doi.org/10.1080/21645515.2019.1571892.
Kammerer-Jacquet, Solène-Florence, Antoine Deleuze, Judikaël Saout, et al. 2019. « Targeting the PD-1/PD-L1 Pathway in Renal Cell Carcinoma ». International Journal of Molecular Sciences 20 (7): 1692. https://doi.org/10.3390/ijms20071692.
Lin, David Yin-wei, Yoshimasa Tanaka, Masashi Iwasaki, et al. 2008. « The PD-1/PD-L1 complex resembles the antigen-binding Fv domains of antibodies and T cell receptors ». Proceedings of the National Academy of Sciences of the United States of America 105 (8): 3011‑16. https://doi.org/10.1073/pnas.0712278105.
Lin, Xin, Kuan Kang, Pan Chen, et al. 2024. « Regulatory Mechanisms of PD-1/PD-L1 in Cancers ». Molecular Cancer 23 (1): 108. https://doi.org/10.1186/s12943-024-02023-w.
Matuschewski, Nickolai J., Rabea Sobirey, Margarita Revzin, et al. 2025. « Noninvasive Tumor Profiling: Quantitative Contrast-Enhanced MRI Markers Predict PD-L1 and CTNNB1 Status in Hepatocellular Carcinoma ». Radiology 316 (2): e242750. https://doi.org/10.1148/radiol.242750.
Noordhof, A. L., R. a. M. Damhuis, L. E. L. Hendriks, et al. 2021. « Prognostic Impact of KRAS Mutation Status for Patients with Stage IV Adenocarcinoma of the Lung Treated with First-Line Pembrolizumab Monotherapy ». Lung Cancer (Amsterdam, Netherlands) 155 (mai): 163‑69. https://doi.org/10.1016/j.lungcan.2021.04.001.
Payandeh, Zahra, Saeed Khalili, Mohammad Hossein Somi, et al. 2020. « PD-1/PD-L1-Dependent Immune Response in Colorectal Cancer ». Journal of Cellular Physiology 235 (7‑8): 5461‑75. https://doi.org/10.1002/jcp.29494.
Riella, Leonardo V., Alison M. Paterson, Arlene H. Sharpe, et Anil Chandraker. 2012. « Role of the PD-1 Pathway in the Immune Response ». American journal of transplantation : official journal of the American Society of Transplantation and the American Society of Transplant Surgeons 12 (10): 2575‑87. https://doi.org/10.1111/j.1600-6143.2012.04224.x.
Santoni, Matteo, Francesco Massari, Liang Cheng, et al. 2020. « PD-L1 Inhibitors for the Treatment of Prostate Cancer ». Current Drug Targets 21 (15): 1558‑65. https://doi.org/10.2174/1389450121666200609142219.
Tomlins, Scott A., Nickolay A. Khazanov, Benjamin J. Bulen, et al. 2023. « Development and Validation of an Integrative Pan-Solid Tumor Predictor of PD-1/PD-L1 Blockade Benefit ». Communications Medicine 3 (1): 14. https://doi.org/10.1038/s43856-023-00243-7.